bis(2-ethylhexyl)-2,3,4,5-tetrabromophtalate
Homo sapiens, Comparative Toxicogenomics Database, MeSH C585475

Effects on cell and tissue processes:
- bis(2-ethylhexyl)-2,3,4,5-tetrabromophtalate results in increased estrogen biosynthetic process, in Adrenal Glands, Cell Line, Tumor (PMID 24064184)
- bis(2-ethylhexyl)-2,3,4,5-tetrabromophtalate affects regulation of endocrine process, in Adrenal Glands, Cell Line, Tumor (PMID 24064184)
- bis(2-ethylhexyl)-2,3,4,5-tetrabromophtalate results in increased regulation of testosterone biosynthetic process, in Adrenal Glands, Cell Line, Tumor (PMID 24064184)
